Target family: ABCB subfamily
Class: transporter

Members:
1. ABCB1: ABCB1 (ATP binding cassette subfamily B member 1)
2. ABCB2: TAP1 (transporter 1, ATP binding cassette subfamily B member)
3. ABCB3: TAP2 (transporter 2, ATP binding cassette subfamily B member)
4. ABCB4: ABCB4 (ATP binding cassette subfamily B member 4)
5. ABCB5: ABCB5 (ATP binding cassette subfamily B member 5)
6. ABCB6: ABCB6 (ATP binding cassette subfamily B member 6 (LAN blood group))
7. ABCB7: ABCB7 (ATP binding cassette subfamily B member 7)
8. ABCB8: ABCB8 (ATP binding cassette subfamily B member 8)
9. ABCB9: ABCB9 (ATP binding cassette subfamily B member 9)
10. ABCB10: ABCB10 (ATP binding cassette subfamily B member 10)
11. ABCB11: ABCB11 (ATP binding cassette subfamily B member 11)